MNXR206227: reaction in the MetaNetX namespace

Reaction: 1-Arachidonoyl-Glycero-3-Phosphocholine [side 1] = 1-Arachidonoyl-Glycero-3-Phosphocholine [side 2]
Mass and charge balanced. Transport between compartments.
Compounds:
- 1-Arachidonoyl-Glycero-3-Phosphocholine (MNXM1560700; vmhM:pcholar_hs), C28H51NO7P, charge 1, SMILES CCCCCC=CCC=CCC=CCC=CCCCC(=O)OCC(O)COP(=O)(O)OCC[N+](C)(C)C

The same reaction in each source database:
- VMH PCHOLAR_HSt1e: 1-Arachidonoyl-Glycero-3-Phosphocholine [extracellular] => 1-Arachidonoyl-Glycero-3-Phosphocholine [cytosol]
